OLFML2A: innate immunity interactions
Curated in InnateDB. Organism: Homo sapiens.

- APP interacts with OLFML2A (physical association). protein array, PMID 21832049